Ortholog: Schitoviridae thymidylate synthase
KEGG ortholog K27456

Functional classification
  KEGG Orthology (KO) > Not Included in Pathway or Brite > Unclassified: genetic information processing > Viral proteins
